SynGO synapse annotation of Htr1a
Organism: Rattus norvegicus
Type: Gene Ontology causal activity model
Rationale: The authors use paired pulse depression in GABAergic neurons of the CA1 region as an indicator of presynaptic site of action. They showed that application of a 5HT1a agonist in slices relieves depression and causes facilitation, as measured by eIPSC recordings. The authors also investigated the effects of the agonist in isolated nerve-bouton preparations to further validate the presynaptic site of action. 21/11/2017 Pim - Term selected by expert ('integral component of presynaptic membrane (GO:0099056)') matches the interpretation of experimental data by the authors: "We conclude that 5-HT inhibits GABAergic mIPSCs by inactivating the AC-cAMP signal transduction pathway via a G-protein-coupled 5-HT1A receptor and this intracellular pathway directly acts on the GABA-releasing process independent of K+ and Ca2+ channels in the presynaptic nerve terminals." - Although BP data may provide misleading clues on the precise localization of the regulating protein I follow the opinion by the authors and expert in this matter on the presynaptic localization of the 5-HT1a protein in this system.. Experimental description: Wisar rats from 10-14 D old (Methods)
Gene products: Htr1a

Annotated activities:
1. activity of Htr1a [cell-based assay, patch-clamp recording, pharmacological assay: PMID 10381597]
   occurs in: presynaptic membrane (part of GABA-ergic synapse (part of hippocampal formation)) [PMID 10381597]